A lipid-related gene of Danio rerio (LIPID MAPS Proteome Database).

Similarity: Belongs to the calycin superfamily. Fatty-acid binding protein (FABP) family.
GO function: lipid binding (IEA); transporter activity (IEA)
Domains: Calycin; Calycin-like; Cytosolic fatty-acid binding; Lipocalin/cytosolic fatty-acid binding domain

Together, these records describe fabp7b, fatty acid binding protein 7, brain, b (Danio rerio).